Fuss2006_MitoticActivation (BioModels BIOMD0000000069)

Organism: Homo sapiens
Publication: PMID 16873466
Annotated as: Reactome REACT_152, GO:0000278

The model was curated with XPP. The figure 3 was successfully reproduced.

Compartments: default (size 1) GO:0005623

Species
- srci: initial 1; UniProt P12931 SRC
- srco: initial 0; UniProt P12931 SRC
- srca: initial 0; UniProt P12931 SRC
- srcc: initial 0; UniProt P12931 SRC
- Cbp_P_CSK: initial 0; UniProt P41240 CSK; UniProt Q9NWQ8 PAG1
- CSK_cytoplasm: initial 1; UniProt P41240 CSK
- PTP: initial 1; UniProt P18433 PTPRA
- PTP_pY789: initial 0; UniProt P18433 PTPRA
- Cbp: initial 1; UniProt Q9NWQ8 PAG1
- Cbp_P: initial 0; UniProt Q9NWQ8 PAG1

Reactions
1. v1: srci <=> srco
   modifier: Cbp_P_CSK (lowers the rate)
   rate = (k2 * ptp_activity * srci - k1 * Cbp_P_CSK * srco) * default
   EC 2.7.10.2, GO:0004713
2. v2: srco <=> srca
   rate = (k3 * src_activity * srco - p1 * srca) * default
   EC 2.7.10.2, GO:0004713
3. v3: srca <=> srcc
   modifier: Cbp_P_CSK (raises the rate)
   rate = (k1 * Cbp_P_CSK * srca - k2 * ptp_activity * srcc) * default
   EC 2.7.10.2, GO:0004713
4. v4: srcc => srci
   rate = default * k4 * p1 * srcc
   EC 3.1.3.48, GO:0004725
5. CSK_translocation: CSK_cytoplasm + Cbp_P <=> Cbp_P_CSK
   rate = (Cbp_P * kCSKon * CSK_cytoplasm - kCSKoff * Cbp_P_CSK) * default
   GO:0006461, GO:0006612
6. PTP_phosphorylation: PTP <=> PTP_pY789
   rate = default * ((kPTP * src_activity + p3) * PTP - p2 * PTP_pY789)
   EC 2.7.10.2, GO:0004713
7. Cbp_phosphorylation: Cbp => Cbp_P
   rate = kCbp * src_activity * Cbp * default
   EC 2.7.10.2, GO:0004713

Rules and equations
- src_activity = rho_srco * srco + rho_srca * srca + src_background + rho_srcc * srcc
- ptp_activity = PTP_background + Kser * PTP_pY789

Parameters
k1 = 1; k2 = 0.8; k3 = 1; k4 = 10; kPTP = 1; kCbp = 1; p1 = 0.05; p2 = 0.15; p3 = 0.035; src_background = 0.0001; PTP_background = 0; kCSKon = 0.1
kCSKoff = 0.01; rho_srca = 1; rho_srco = 0; rho_srcc = 1; Kser = 1; acsk0 = 0